MNXR197095: RXN-7858.c

Reaction: cannabidiol (MNXM1370928) + CO2 (MNXM13) = H(+) (MNXM1) + cannabidiolate (MNXM45385)
Mass and charge balanced.

The same reaction in each source database:
- KEGG R12103: Cannabidiolic acid <=> Cannabidiol + CO2
- ModelSEED rxn24483 (RXN-7858.c): H+ + Cannabidiolic acid = CO2 + Cannabidiol
